PAPOLA (poly(A) polymerase alpha)
Signalling relations curated in SPIKE. Organism: Homo sapiens.

Member of: 3' end cleaved, ligated exon containing complex (complex); Cleavage and Polyadenylation Complex (complex)
Downstream: PAPOLA activates (+) Poly-A tail [Neilson 2010, PMID 20211174]
Interacts with: SNRPA (IP) [PMID 16189514]; REL (Y2H) [PMID 14743216, 17145710]; SMAD2 (Y2H) [PMID 15231748]; CPSF [PMID 8302877]